CDP-1,2-dioctadecenoylglycerol (cpd29077) in ModelSEED biochemistry

formula C48H83N3O15P2, charge -2, mass 1004.142

Synonyms: CDP-1,2-dioleoylglycerol; CDP-1-18:1(9Z)-2-18:1(9Z)-glycerol

Formed in:
- CTP + H+ + 1,2-(9Z-octadecenoyl)-sn-glycero-3-phosphate <=> PPi + CDP-1,2-dioctadecenoylglycerol (rxn27746, EC 2.7.7.41)
Consumed in:
- Glycerol-3-phosphate + CDP-1,2-dioctadecenoylglycerol <=> CMP + H+ + 1-18:1(9Z)-2-18:1(9Z)-phosphatidylglycerophosphate (rxn28975, EC 2.7.8.5)